MNXR165618: succinate dehydrogenase

Reaction: a ubiquinone (MNXM1088977) + succinate (MNXM25) = a ubiquinol (MNXM1088978) + fumarate (MNXM737340)
Not balanced or not checked.
EC numbers: 1.3.5.1 (succinate dehydrogenase)

The same reaction in each source database:
- Rhea 13713: a ubiquinone + succinate = a ubiquinol + fumarate
